Gbp2: innate immunity interactions
Curated in InnateDB. Organism: Mus musculus.

Gbp2 interacts with Cebpd (physical association; Gbp2 dna). chromatin immunoprecipitation array, macrophage, bone marrow, PMID 19270711
Hdac1 interacts with Gbp2 (physical association; Gbp2 dna). chromatin immunoprecipitation assays, stem cell, blastocyst, PMID 16940178
Irf1 interacts with Gbp2 (transcriptional regulation; Gbp2 dna). chromatin immunoprecipitation assays, PMID 17293456
Irf8 interacts with Gbp2 (physical association; Gbp2 dna). chromatin immunoprecipitation array, macrophage, ascites, PMID 21731497
Nfkb1 interacts with Gbp2 (transcriptional regulation; Gbp2 dna). chromatin immunoprecipitation assay, monocyte, bone marrow, PMID 21343618
Stat2 interacts with Gbp2 (physical association; Stat2 dna, Gbp2 dna). chromatin immunoprecipitation assay, monocyte, bone marrow, PMID 21343618
Stat4 interacts with Gbp2 (transcriptional regulation; Gbp2 dna). chromatin immunoprecipitation array, CD4-positive helper T cell, PMID 19710469